Organisms with evidence: Cupriavidus necator, Stutzerimonas stutzeri, Nitrosomonas europaea, Methylococcus capsulatus str. Bath, Shewanella oneidensis MR-1, Methylococcus capsulatus, Candidatus Kuenenia stuttgartensis, Candidatus Jettenia caeni, Methylomonas methanica MC09, Haloarcula marismortui, Rhodobacter capsulatus
Source: MetaCyc
The source copy stores no step order; order and directions below are inferred from shared metabolites.

Reaction steps:
1. 2 reduced c-type cytochrome + nitrous oxide + 2 H+ => 2 oxidized c-type cytochrome + H2O + N2 (EC 1.7.2.4)
   enzyme: nitrous-oxide reductase [Cupriavidus necator], encoded by nosZ (PHG252); cofactors: Cu2+
   enzyme: nitrous oxide reductase [Pseudomonas stutzeri], encoded by nosZ (P19573); cofactors: Cu2+; inhibited by nitric oxide, carbon monoxide, acetylene, azide, hydrogen cyanide, dithionite; located in periplasm (sensu Gram-negative Bacteria)
   follows step 6, 4
2. nitric oxide + 3 reduced c-type cytochrome + 3 H+ <=> hydroxylamine + 3 oxidized c-type cytochrome (EC 1.7.2.9)
   enzyme: hydroxylamine oxidoreductase (nitric oxide-forming) [Nitrosomonas europaea], encoded by haoA3 (NE2044); located in cytosol
   follows step 5, 4
3. a reduced unknown electron carrier + ammonia + oxygen => H2O + hydroxylamine + an oxidized unknown electron carrier (EC 1.14.99.39)
   enzyme: ammonia monooxygenase, gene not recorded (protein ammonia monooxygenase α subunit + ammonia monooxygenase β subunit); activated by Cu2+ (allosteric); inhibited by allylthiourea, diethyldithiocarbamate
   enzyme: ammonia monooxygenase [Methylococcus capsulatus], encoded by pmoC (P97047) + pmoB (MCA1796) + pmoA (MCA1797)
   enzyme: ammonia monooxygenase [Nitrosomonas europaea], encoded by amoC2 (Q82T63) + amoB2 (NE0943) + amoA2 (NE0944); cofactors: Zn2+, Cu2+, Fe2+; inhibited by nitrapyrin, hydrogen cyanide (competitive), acetylene (competitive), allylthiourea, carbon disulfide, xanthate
4. 4 oxidized c-type cytochrome [out] + H2O + hydroxylamine => 4 reduced c-type cytochrome [out] + 5 H+ + nitrite (EC 1.7.2.6)
   enzyme: cytochrome P460 [Nitrosomonas europaea], encoded by cytL (Q50927)
   enzyme: hydroxylamine reductase [Shewanella oneidensis], encoded by otr (Q8E9W8); located in periplasm (sensu Gram-negative Bacteria)
   enzyme: hydroxylamine oxidoreductase [Nitrosomonas europaea], encoded by haoA3 (NE2044); activated by atabrine, p-hydroxymercuribenzoate; inhibited by hydrazine (competitive), allylthiourea, diethyldithiocarbamate, 2,2'-dipyridyl, salicylaldoxime, o-phenanthroline; located in cytosol
   enzyme: cytochrome P460, gene not recorded (protein cytochrome P460 monomer); activated by hydrogen cyanide, phenazine methosulfate, 8-hydroxyquinoline (allosteric)
   enzyme: hydroxylamine oxidoreductase [Methylococcus capsulatus], encoded by cytL (O87646)
   follows step 6, 5, 1, 2
5. nitrite + a reduced c-type cytochrome + 2 H+ => nitric oxide + H2O + an oxidized c-type cytochrome (EC 1.7.2.1)
   enzyme: nitrite reductase (NO-forming) [Cupriavidus necator], encoded by nirS (Q44012); inhibited by diethyldithiocarbamate; located in periplasm (sensu Gram-negative Bacteria)
   enzyme: nitrite reductase [Candidatus Kuenenia stuttgartiensis], encoded by nirS (Q1Q4F5)
   enzyme: nitrite reductase [planctomycete KSU-1], encoded by nirK (I3IR93); cofactors: Cu2+
   enzyme: nitrite reductase [Methylomonas methanica], encoded by nirS (F9ZZH2)
   enzyme: nitrite reductase, gene not recorded (protein nitrite reductase large subunit + nitrite reductase small subunit); cofactors: Cu2+; inhibited by hydrogen cyanide, diethyldithiocarbamate
   enzyme: nitrite reductase (NO-forming) [Nitrosomonas europaea], encoded by nirK (A0FK10); inhibited by diethyldithiocarbamate; located in periplasm (sensu Gram-negative Bacteria)
   enzyme: nitrite reductase [Haloarcula marismortui], encoded by nirK (Q5UYQ0;Q5UYQ0)
6. 2 reduced c-type cytochrome + 2 nitric oxide + 2 H+ => nitrous oxide + 2 oxidized c-type cytochrome + H2O (EC 1.7.2.5)
   enzyme: nitric oxide reductase [Nitrosomonas europaea], encoded by norS (Q82WJ0) + norY (Q82WJ1), norC (Q82TA4) + norB (Q82TA3), cycA1 (NE2337)
   enzyme: nitric oxide reductase [Rhodobacter capsulatus], encoded by cycP (Q9LA83); located in periplasm (sensu Gram-negative Bacteria)
   enzyme: nitric oxide reductase [Pseudomonas stutzeri], encoded by norB (P98008) + norC (Q52527); inhibited by an L-1-phosphatidyl-sn-glycerol, a fatty acid, a cardiolipin; located in membrane
   enzyme: nitric oxide reductase [Methylococcus capsulatus], encoded by cytS (G1UBD5); located in periplasm (sensu Gram-negative Bacteria)
   enzyme: nitric oxide reductase, gene not recorded (protein hydrazine/hydroxylamine oxidoreductase subunit)
   follows step 4

Genes (19): nosZ, haoA3, pmoC, pmoB, pmoA, amoC2, amoB2, amoA2, cytL, otr, nirS, nirK, norS, norY, cycP, norB, norC, cytS, cycA1

This is the pathway nitrifier denitrification

Identifier: PWY-7084
Synonyms: nitrous oxide biosynthesis; aerobic denitrification
Pathway class: Anaerobic Respiration; Ammonia Oxidation; Denitrification
Sub-pathways: ammonia oxidation I (aerobic)
Expected taxonomic range: Bacteria
